Automatic matches of the figure's words to Mus musculus gene names (unchecked): Vdr, Maoa, H20, Cd4

Caption: Probable glance at inflammatory scenario development in autistic pathology. Lead intoxication, the effect of which is intensified by a mutation of the VDR-Taq and MAO-A leads to quinolinic acid increase, resulting in energy metabolism depletion and mitochondrial dysfunction, which is expressed in ROS overproduction. The latter are also known to be signal-trigger molecules which activate the T-cell dependent immune response. Activated T-helpers produce pro-inflammatory cytokines (TNF-α), which leads to the activation of effector cells - macrophages and the development of a chronic inflammatory response and induce persistent inflammatory signals. KP, kynurenine pathway; Q, coenzyme Q10.
Paper: Novel Probable Glance at Inflammatory Scenario Development in Autistic Pathology. Aida A. Harutyunyan, et al. Front Psychiatry. 2021;12:788779. PMC8727757, F12
Pathway figure: Novel Probable Glance at Inflammatory Scenario Development in Autistic Pathology
